MAGEH1 (Homo sapiens): relations recorded in Comparative Toxicogenomics Database
Gene-to-gene relations here were derived automatically, often by joining two papers through a shared chemical. They need not mean that one gene acts on the other.

MAGEH1 has its expression controlled by INS [PMID 28628672].
MAGEH1 is affected by 17beta-estradiol [PMID 20106945]; 3-isobutyl-1-methyl-7H-xanthine [PMID 28628672]; FR900359 [PMID 37730182]; N(alpha)-methyl-L-tryptophan [PMID 31054353]; aldehyde [PMID 25014914]; all-trans-retinoic acid [PMID 23724009]; benzo[a]pyrene [PMID 26238291, 27901495]; bisphenol A [PMID 28628672]; butanal [PMID 26079696]; cisplatin [PMID 27392435]; copper(II) sulfate [PMID 19549813]; cyclosporin A [PMID 25562108]; dexamethasone [PMID 28628672]; doxorubicin [PMID 29803840]; genistein [PMID 20884965]; indometacin [PMID 28628672]; leflunomide [PMID 28988120]; pentanal [PMID 26079696]; potassium chromate [PMID 22714537]; propanal [PMID 26079696]; sodium arsenite [PMID 29301061]; sodium dodecyl sulfate [PMID 31734321]; valproic acid [PMID 29154799].